Regulon: T-box(Cys) regulon
Species: Staphylococcus saprophyticus subsp. saprophyticus ATCC 15305
Database: RegPrecise 3
Biological process: Amino acid metabolism
Effector: Cys-tRNA
Regulator family: RF00230
Regulog: T-box(Cys) - Staphylococcaceae
Regulator type: RNA regulatory element
Size: 2 genes in 1 operons
Method: comparative genomics reconstruction; positions are relative to the first gene's start codon

Regulated operons:
- cysE-cysS. Element: GAAATCAACAAAGGA... at -258 (score 71.1). Genes: cysE (SSP2227): Serine acetyltransferase (EC 2.3.1.30); cysS (SSP2226): Cysteinyl-tRNA synthetase (EC 6.1.1.16).
